Protoheme biosynthesis in Stutzerimonas stutzeri (strain A1501) (Pseudomonas stutzeri)

Class: Porphyrin-containing compound metabolism

Sub-pathway: protoheme from protoporphyrin-IX
Step 1 of 1: Ferrochelatase, gene hemH (PST_1968), UniProt A4VKZ1, EC 4.98.1.1
  heme b + 2 H(+) = protoporphyrin IX + Fe(2+) [RHEA:22584]
  Location: Cytoplasm
  Function: Catalyzes the ferrous insertion into protoporphyrin IX.
  Evidence for the pathway: by sequence model
